A compound

Properties
Formula: C23H38NO19R

Reactions
UDP-N-acetyl-D-galactosamine + this compound <=> UDP + N-Acetyl-beta-D-galactosaminyl-(1->4)-[alpha-N-acetylneuraminyl-(2->3)]-beta-D-galactosyl-(1->4)-beta-D-glucosyl-R (R13540, EC 2.4.1.165)

Name of this compound: alpha-N-Acetylneuraminyl-(2->3)-beta-D-galactosyl-(1->4)-beta-D-glucosyl-R
KEGG compound C23067

Comment
Generic compound in reaction hierarchy

Cross-references
PubChem: 513131718
